Organism: Pseudomonas paraeruginosa (strain DSM 24068 / PA7) (Pseudomonas aeruginosa (strain PA7))

Sub-pathway: ADP-L-glycero-beta-D-manno-heptose from D-glycero-beta-D-manno-heptose 7-phosphate
Step 1 of 4: Bifunctional protein HldE, gene hldE (PSPA7_5731), UniProt A6VDB5, EC 2.7.1.167, 2.7.7.70
  D-glycero-beta-D-manno-heptose 7-phosphate + ATP = D-glycero-beta-D-manno-heptose 1,7-bisphosphate + ADP + H(+) [RHEA:27473]
  D-glycero-beta-D-manno-heptose 1-phosphate + ATP + H(+) = ADP-D-glycero-beta-D-manno-heptose + diphosphate [RHEA:27465]
  Function: Catalyzes the phosphorylation of D-glycero-D-manno-heptose 7-phosphate at the C-1 position to selectively form D-glycero-beta-D-manno-heptose-1,7-bisphosphate.
  Function: Catalyzes the ADP transfer from ATP to D-glycero-beta-D-manno-heptose 1-phosphate, yielding ADP-D-glycero-beta-D-manno-heptose.
  Evidence for the pathway: by sequence model
Step 3 of 4: Bifunctional protein HldE, gene hldE (PSPA7_5731), UniProt A6VDB5, EC 2.7.1.167, 2.7.7.70
  D-glycero-beta-D-manno-heptose 7-phosphate + ATP = D-glycero-beta-D-manno-heptose 1,7-bisphosphate + ADP + H(+) [RHEA:27473]
  D-glycero-beta-D-manno-heptose 1-phosphate + ATP + H(+) = ADP-D-glycero-beta-D-manno-heptose + diphosphate [RHEA:27465]
  Evidence for the pathway: by sequence model
Step 4 of 4: ADP-L-glycero-D-manno-heptose-6-epimerase, gene hldD (PSPA7_1793), UniProt A6V291, EC 5.1.3.20
  ADP-D-glycero-beta-D-manno-heptose = ADP-L-glycero-beta-D-manno-heptose [RHEA:17577]
  Cofactors: NADP(+)
  Function: Catalyzes the interconversion between ADP-D-glycero-beta-D-manno-heptose and ADP-L-glycero-beta-D-manno-heptose via an epimerization at carbon 6 of the heptose.
  Evidence for the pathway: by sequence model

Pathway: ADP-L-glycero-beta-D-manno-heptose biosynthesis (nucleotide-sugar biosynthesis) in Pseudomonas paraeruginosa (strain DSM 24068 / PA7) (Pseudomonas aeruginosa (strain PA7)).
